Ligand: Glycine (made or released through SLC6A9+SHMT1)
Organism: Homo sapiens

Receptors in cell-cell communication lists:
1. GLRA1+GLRB: listed by CellPhoneDB v5; Signaling by Glycine; ligand-receptor
2. GLRA2 (Glycine receptor subunit alpha-2): listed by CellPhoneDB v5; Signaling by Glycine; ligand-receptor